RHEA:41624: 3-sulfinopropanoyl-CoA desulfinase

Enzyme classification: EC 3.13.1.4, 3-sulfinopropanoyl-CoA desulfinase
Equation: 3-sulfinopropanoyl-CoA + H2O = propanoyl-CoA + sulfite + H(+)
Left side:
- 3-sulfinopropanoyl-CoA [3-sulfinopropionyl-CoA(5−)]: CHEBI:78349; formula C24H35N7O19P3S2, charge -5; SMILES CC(C)(COP(=O)([O-])OP(=O)([O-])OC[C@H]1O[C@@H](n2cnc3c(N)ncnc32)[C@H](O)[C@@H]1OP(=O)([O-])[O-])[C@@H](O)C(=O)NCCC(=O)NCCSC(=O)CCS(=O)[O-]
- H2O [water]: CHEBI:15377; formula H2O, charge 0; SMILES O
Right side:
- propanoyl-CoA [propionyl-CoA(4−)]: CHEBI:57392; formula C24H36N7O17P3S, charge -4; SMILES CCC(=O)SCCNC(=O)CCNC(=O)[C@H](O)C(C)(C)COP(=O)([O-])OP(=O)([O-])OC[C@H]1O[C@@H](n2cnc3c(N)ncnc32)[C@H](O)[C@@H]1OP(=O)([O-])[O-]
- sulfite: CHEBI:17359; formula O3S, charge -2; SMILES O=S([O-])[O-]
- H(+) [hydron]: CHEBI:15378; formula H, charge 1; SMILES [H+]
Reaction SMILES (left to right): CC(C)(COP(=O)([O-])OP(=O)([O-])OC[C@H]1O[C@@H](N2C=NC3=C2N=CN=C3N)[C@H](O)[C@@H]1OP(=O)([O-])[O-])[C@@H](O)C(=O)NCCC(=O)NCCSC(=O)CCS(=O)[O-].[H]O[H]>>CCC(=O)SCCNC(=O)CCNC(=O)[C@H](O)C(C)(C)COP(=O)([O-])OP(=O)([O-])OC[C@H]1O[C@@H](N2C=NC3=C2N=CN=C3N)[C@H](O)[C@@H]1OP(=O)([O-])[O-].O=S([O-])[O-].[H+]
Status: approved, chemically balanced.
Cross-references: MetaCyc RXN-15362; KEGG R10974

Enzymes curated in Swiss-Prot (4 proteins, 4 organisms):
- Advenella mimigardefordensis (strain DSM 17166 / LMG 22922 / DPN7): acd, 3-sulfinopropanoyl-CoA desulfinase (K4L7X3; physiological direction left-to-right; experimental; PMID:23354747, PMID:26057676)
- Cupriavidus necator (strain ATCC 43291 / DSM 13513 / CCUG 52238 / LMG 8453 / N-1) (Ralstonia eutropha): acd, 3-sulfinopropanoyl-CoA desulfinase (F8GVD3; physiological direction left-to-right; experimental; PMID:24317404)
- Paraburkholderia xenovorans (strain LB400): acd, 3-sulfinopropanoyl-CoA desulfinase (Q13PC1; physiological direction left-to-right; experimental; PMID:24317404)
- Variovorax paradoxus: acd, 3-sulfinopropanoyl-CoA desulfinase (B9U6P5; physiological direction left-to-right; experimental; PMID:24317404)

Literature: PMID:24317404, PMID:23354747
